SBML model, repository lunaticstarr/TabularQual: A multi-valued model on lysis vs lysogeny decision in the phage lambda

Organism: Escherichia phage Lambda
Publication: doi:10.1007/BF02460619
Annotated as: GO:0039664, GO:0075601

A number of bacterial and viral genes take part in the decision between lysis and lysogenisation in temperate bacteriophages. In the case of the bacteriophage lambda, at least 5 viral regulatory products (CI, Cro, CII, N and CIII) and several bacterial genes are involved (see 1 for an excellent overview).
We focus here on the logical modelling developed in 2. As in this paper, for the sake of explanation clarity, we proceed in two steps. We present a model of the core of the lambda regulatory network, constituted by the cross-regulation between the regulatory genes CI (encoding the repressor) and Cro (see phage2.zginml). In a second step, we propose a four element model (see phageLambda4.zginml), encompassing the roles of the regulatory genes CII and N in addition of CI and Cro.
Note that in 3, we considered a modified version of the four component model: phage4 (alternate).zginml. This paper deals with the Petri net representation of logical models. The versions of the two and four component models of the phage lambda switch are available in the form of Petri nets (INA format).
1. Mark Ptashne. A Genetic Switch: Phage lambda and Higher Organisms. Cell Press : Blackwell Scientific Publications, Cambridge (Mass.), 2nd edition, 1992. ISBN 0865422095. URL: http://lib.ugent.be/catalog/rug01:000263939. 2. Denis Thieffry and René Thomas. Dynamical behaviour of biological regulatory networks—ii. immunity control in bacteriophage lambda. Bulletin of Mathematical Biology, 57(2):277–297, March 1995. doi:10.1007/bf02460619. 3. Claudine Chaouiya, Elisabeth Remy, and Denis Thieffry. Petri net modelling of biological regulatory networks. Journal of Discrete Algorithms, 6(2):165–177, June 2008. doi:10.1016/j.jda.2007.06.003.
Version: phageLambda4.zginml
Version: phage2.zginml
Version: phage4 (alternate).zginml


Species
- lambdap50: symbol CI; initial 0; levels 0-2; GeneID 2703537; UniProt P03034 cI. LexA family transcriptional regulator
- lambdap55: symbol Cro; initial 0; levels 0-3; GeneID 2703491; UniProt P03040 cro. Cro/CI family transcriptional regulator
- cII: symbol CII; initial 0; levels 0-1; GeneID 2703494; UniProt P03042 cII. CII-like transcriptional activator
- N: initial 0; levels 0-1; GeneID 2703540; UniProt P03045 N. anti-termination protein N-like

Logical rules
- lambdap50: level 2 if Cro = 0 or Cro >= 1 and CII = 1; otherwise 0
   inputs: cII (regulates), lambdap55 (regulates)
   Level 2: !Cro | ((Crogreater_than=1) and CII)
- lambdap55: level 2 if CI <= 1 and Cro = 3; level 3 if CI <= 1 and Cro <= 2; otherwise 0
   inputs: lambdap50 (regulates), lambdap55 (regulates)
   Level 2: (CIless_than=1) and Cro:3 Level 3: (CIless_than=1) and (Croless_than=2)
- cII: level 1 if CI <= 1 and Cro <= 2 and N = 1; otherwise 0
   inputs: lambdap50 (regulates), lambdap55 (regulates), N (regulates)
   Level 1: (CIless_than=1) and (Croless_than=2) and N
- N: level 1 if CI = 0 and Cro <= 1; otherwise 0
   inputs: lambdap50 (regulates), lambdap55 (regulates)
   Level 1: !CI and (Cro less_than= 1)